Relations of Homo sapiens POTEG in Comparative Toxicogenomics Database, through Pathway Commons

POTEG is affected by aflatoxin B1 [PMID 27153756]; benzo[e]pyrene [PMID 30157460]; calcitriol [PMID 21592394]; methapyrilene [PMID 30157460]; silicon dioxide [PMID 23806026]; testosterone [PMID 21592394]; valproic acid [PMID 29154799].